# SPT23 regulon

Organism: Saccharomyces cerevisiae S288c
Source: YEASTRACT+
Targets: 1829 genes: 1777 with DNA binding evidence, 107 with expression evidence, 55 with both
Sign: positive means that the factor raises the gene's expression

Chip-on-chip (direct evidence; Harbison 2004, PMID 15343339). Strain S288c. Condition: YPD medium; mid-log phase. Genes bound (28):
YBR099C, YCR018C-A, MAK32, HMRA2, ENA1, RSM10, TVP23, VPS3, NIC96, ERG26, RCY1, PRP21, YJL175W, CAL4, OSM1, IZH3, FRE8, RPS0B, MRPL24, ROY1, RLP7, DOM34, PAP2, ASE1, SPP2,
ARL3, HIR1, YDR210C-D

Chip-on-chip (direct evidence; Harbison 2004, PMID 15343339). Strain S288c. Genes bound (1):
YDR210C-D

Chip-on-chip (direct evidence; Auld 2006, PMID 16543154). Strain S288c. Genes bound (9):
YPC1, ERG26, ATF2, ELO1, ERG3, ELO3, ERG5, KES1, GWT1

Chip-on-chip (direct evidence; Auld 2006, PMID 16543154). Strain S288c. Condition: YPD medium (alpha cells). Genes bound (183):
YAL066W, MRPS9, PDB1, ROT2, VHC1, YBR259W, SDH8, MAL33, SPB1, APA1, CWH36, HCM1, TRX3, YDL241W, HO, TRM8, NRP1, CDC48, TRM3, SUB2, PUS9, SNQ2, DBF4, MRPL1, TRM82,
MSS116, EBS1, MET32, HEL2, ATP5, VPS74, UBA2, UTP5, GNP1, YDR544C, SBH2, ARB1, TPA1, HIS1, AIM9, FMP32, YPT1, TUB2, QCR6, IRC5, SAP155, BRR6, GUS1, NCS6, YPT32,
NUT1, CWC23, MF(ALPHA)2, ALG13, DST1, THG1, RPL11B, PRE9, CBP4, YGR176W, UBR1, TYS1, YGR210C, RPS0A, DFP4, SBP1, NCP1, COX6, GAR1, FUR1, YHR214W-A, IMD2, NOT3, YIL032C, FAA3,
MET28, YJL195C, CDC6, RPS22A, VPS35, RPE1, CCT7, SAP185, YJL009W, MPP10, SAG1, SPC1, HIT1, RPA12, LIA1, PMT4, ASH1, PRS1, CWP1, HOT13, RRP14, VMA5, NUP100, OAR1, SKG1,
BRE2, YLR041W, IOC2, DIP2, RNH203, PBA1, TAL1, CTR3, IMD3, ECM30, YLR456W, URA5, SML1, RAD33, MIX17, IRC21, SEC14, SHH3, SAS2, SWP1, HSC82, MRPL24, RPL36A, GUA1, ESC1,
RNH1, ADG3, GFD1, DSS1, PEX6, LEM3, MET2, NAR1, ATG4, YNL095C, CSE2, MSO1, AIF1, YOL166C, CDC33, HTZ1, RRP6, STD1, LPL1, TGL5, RGS2, PNO1, RPB2, PUP1, TUF1,
YOR248W, YTM1, YOR277C, SAM3, NEW1, PUS1, NAB3, MF(ALPHA)1, MRN1, CBC2, MLH3, YPL162C, CDC60, ATG21, SEC62, ELP3, RGL1, CAM1, SVL3, TIF5, MAK3, CLB2, NCE102, RHO1, YPR177C,
YAL004W, SWH1, YAR068W, IMD1, ILS1, POP8, NET1, BIT61

Chip-on-chip (direct evidence; Auld 2006, PMID 16543154). Strain S288c. Condition: YPD medium (a cells) + 5h 38ºC. Genes bound (858):
YBR090C, YBR099C, FES1, VID24, AIM3, YBR137W, SSE2, SMP1, COS111, LDH1, NGR1, SDS24, MTC4, SAF1, YBR284W, YBR287W, BSD2, SUL1, PCA1, PHO89, HMLALPHA2, SPS22, MGR1, PDI1, YCL042W,
GLK1, GID7, GRX1, AGP1, CIT2, DFP3, RVS161, HSP30, PHO87, ATG15, COS7, SOR2, HXT15, THI13, GYP7, HBT1, GDH2, RTN2, DLD1, PAR32, UGX2, ENT1, RPN5, SCM3, YDL124W,
SNA4, YDL114W, ATG20, TMA17, YET3, BDF2, STP4, MRX9, RTK1, DIA3, YDL023C, GPD1, RPN4, OSH2, SLX5, YDL012C, GRX6, YDL009C, NTH1, SOK1, TRP1, YDR008C, GAL3, ENA5, ENA1,
NRG1, PST1, TGL2, UBC5, DOA4, FMP16, IPT1, TPS2, SED1, AFR1, BMH2, YDR102C, STE5, SPO71, KIN1, YDR154C, STB3, HSP42, YDR209C, UPC2, AHA1, SPR28, YDR222W, CRF1, YDR249C,
PAM1, CHL4, RMD5, HSP78, YAP6, SSD1, HDA2, PIB1, ATP22, GGA1, ARO10, NKP1, SAC7, IAT4, URH1, PDR15, DFM1, CAD1, SNX41, PPM1, PPZ2, TSA2, YDR474C, YDR476C, PEX29,
KRE2, VPS72, VPS60, PKH1, LPP1, PSP1, SPS1, APA2, HSP31, IRC4, YDR541C, YEL077C, YEL074W, DLD3, PRB1, YEF1, UBC8, GPA2, EDC2, PHM8, ACA1, GPP2, YER079W, SER3, DOT6,
SSA4, COM2, GDI1, DDI1, UBP5, SPI1, YER158C, RPH1, BMH1, TOG1, PUG1, YFL068W, YFL067W, YFL066C, YFL064C, COS4, THI5, AQY3, LAM5, FET5, HAC1, CAK1, GAT1, MDJ1, IES1,
HXT10, CMK1, GSY1, AIP5, IGD1, ATG18, ROG3, ULI1, ZRT1, PDE1, YGL218W, YGL217C, CLG1, SIP2, POX1, IME4, ATG1, TOS3, MPT5, CUP2, YGL165C, ARI1, AMS1, ROG1, SCS3,
TOS8, VPS45, HSF1, PRM8, YGL052W, RIM8, PNC1, PMC1, CUL3, STF2, NMA2, UGA1, MSP1, GSC2, NQM1, YGR045C, TAM41, YGR050C, YGR051C, MCO32, SPR3, GID10, YGR067C, YGR079W, TWF1,
CTT1, CLD1, MEP1, YGR122W, YGR127W, FHN1, LSB1, YGR137W, TPO2, VPS62, BTN2, THI4, ECL1, RTS3, TRS65, ERG1, OKP1, CRH1, SLI1, RTA1, HSV2, AZR1, YGR237C, PEX21, RIE1,
COQ6, GND2, FOL2, HUA1, MAL13, COS6, YHL050C, YHL049C, COS8, ARN2, ARN1, RIM101, RIM4, AIM17, APM2, DUR3, LEU5, STP2, SOD2, YSC84, SLT2, PUT2, DOG2, DOG1, HTD2,
TRM5, PCL5, KSP1, NAM8, RTC3, HXT5, PAL2, KIC1, GRE3, TRR2, YHR112C, DMA1, YHR138C, SPS100, PEX28, TDA11, YAP1801, ATG7, ROF1, OYE2, GND1, CRG1, YHR217C, YHR218W, YHR219W,
GUT2, RRD1, VPR1, ATG32, OM45, VHS2, PRM5, SDP1, SEC24, YIL108W, PFK26, XBP1, YIL100W, SGA1, FYV10, RCI37, RPN2, HOP1, RNR3, VHR1, YIL055C, SYG1, MET30, PIG2, CST6,
BCY1, ULP2, YKE4, VID28, MPH1, EGH1, DAL1, DAL4, DAL7, DAL3, LYS1, GTT1, YPS6, YIR040C, YIR043C, PAU1, HXT9, TOH1, HAL5, TPK1, YJL163C, HSP150, FBP26, INO1, DAS1,
ROQ1, IRC9, YAK1, PBS2, NCA3, PRM10, YJL107C, GSM1, GSH1, LSB6, RNR2, BBC1, YJL017W, TPH3, YJL015C, MHO1, TES1, HUL4, SSC1, TAH11, RAD7, KCH1, TOR1, OPI3, BNA2,
JSN1, YJR096W, ECM27, LIH1, JHD2, TTI2, DAN4, DAL5, YJR154W, THI11, HXT16, SOR1, COS5, YJR162C, PAU16, URA1, DOA1, MNN4, SDS22, FAT3, STE3, TPO5, KKQ8, MCD4, PIR3,
KDX1, RCN1, SDH1, AVT3, MRP8, RCI50, YPK1, GFA1, APE1, YJU3, MUD2, YET1, MNR2, SFK1, CSE4, ELM1, DCW1, PHD1, SKA1, SPT23, PRP40, MET14, FOX2, FPT1, PRY2,
YKR015C, HEL1, IRS4, SET3, GMH1, CAF4, FMP46, HFL1, KTR2, CCP1, GPT2, BET3, YKR073C, ECM4, RPF2, DAD2, VBA5, FRE6, FPS1, ATG10, VPS13, UBI4, YLL032C, FRA1, MMM1,
SPO75, DNM1, PPR1, YEH2, UBR2, SMF3, YLR046C, OSW2, EMP46, GIS3, ICT1, REX3, YLR108C, HOG1, YPS1, YPS3, YLR126C, APC2, TIS11, PUT1, YLR152C, UPS2, APS1, IDP2, RFX1,
YLR177W, TFS1, NCW2, HMX1, CRR1, CPR6, MSC3, IFH1, UCC1, YLR225C, ECM22, RCK2, SYM1, YLR257W, LCB5, BOP2, DCS1, YLR297W, YLR311C, ATG39, TMA10, JIP3, VRP1, YLR345W, CIS1,
ORM2, LUG1, STE11, SSQ1, ARC18, ROM2, VID22, STP3, SFP1, PUN1, YLR415C, VPS36, ATG17, CRN1, SEN1, ATG23, PAU4, YLR462W, YLR463C, COS3, YML131W, ERO1, MSC1, NDI1, NGL3,
NAB6, TSL1, UFO1, CMP2, CYB2, USA1, TSA1, PPZ1, YAP1, VRL1, ADI1, SOK2, MAC1, MSS1, YMR027W, RCH1, MIH1, MSN2, SUB1, YET2, ARA2, STB2, YMR084W, YMR085W, YMR090W,
SNO1, SNZ1, LAF1, YMR103C, YPK2, PGM2, SPG4, HFD1, YMR114C, ERG29, GAT2, RIM11, SIP5, YMR141C, ALD3, DDR48, YMR173W-A, CTL1, YMR181C, ADD37, SPG5, DFG5, GTO3, HOR7, YMR265C,
BUL1, TDA1, YMR294W-A, GSR1, GLC8, YMR315W, DIA1, YMR316C-A, FET4, COS1, THI12, AAD14, KRE1, BXI1, RIM21, ZWF1, YTP1, SIN4, YNL234W, PDR16, MER1, YNL208W, SPS19, NNR1, YNL195C,
YNL194C, CHS1, YNL190W, CBK1, YGP1, IGO1, NSG2, MEP2, YNL140C, YNL134C, YNL115C, AVT4, APP1, YPT53, YNL092W, NST1, MLF3, AQR1, YDJ1, SFB2, LAP2, YIP3, YNL043C, BOP3, COG6,
IDH1, NCE103, ARK1, YNL019C, PBI2, HEF3, SPO1, YNL011C, SIS1, LST8, CIT1, ATO2, VPS27, ATG3, YNR014W, ARE2, FPK1, BIO5, MNT4, YNR065C, YNR068C, COS10, YOL163W, YOL162W, ENB1,
HXT11, ZPS1, YOL153C, FRE7, GRE2, YOL150C, MDH2, MSB4, SHR5, PKH2, DUF1, PHM7, ATG19, SDH5, CRT10, MAM3, GPD2, ARG1, YOL057W, THI20, DDR2, RRT8, LDS2, YOL036W, SIL1,
TOS7, TLG2, CMK2, HRD1, PLB3, TOP1, DNL4, RTS1, ROD1, YOR019W, AHC1, STI1, HMS1, AKR2, SHE4, PEP12, CYC2, GLO4, TMC1, VHS3, YOR062C, CRC1, AZF1, GCY1, YOR121C,
VPS17, BAG7, IDH2, SIA1, RUP1, ATG40, YRM1, DCS2, GAC1, SPR1, MCA1, BFR1, PTP2, RCN2, WTM1, HES1, DGA1, HRK1, TPO4, MOD5, MPD1, YOR289W, MUM3, BUD7, CPA1,
MCH5, YOR318C, SNC2, SCD5, YOR338W, TYE7, PYK2, PDE2, PIP2, GPB1, ALD4, GDH1, ATF1, FIT3, FRE5, YOR385W, PBI1, DIP5, FUM1, CUB1, THI21, YPL247C, HSP82, USV1, MMT2,
GRE1, FMP40, FLC1, HRR25, TPK2, AFT2, PPQ1, ATG29, SET6, PET20, PRM4, ATG5, ISU1, RNY1, DBP1, CAR1, RLM1, YPL088W, GCR1, MUK1, ALD6, SUR1, LEE1, OAZ1, ERG10,
SKS1, ULP1, CTF19, IRC15, CIP1, ATH1, CSR2, GLN1, TIP41, OPY2, YPR076W, YPR078C, RPN7, RGC1, CTR1, YPR127W, YPR150W, PIN3, TPO3, CUR1, GDB1, ATG13, SGE1, YPR202W, BDH2,
ACS1, OAF1, CLN3, FUN19, GIP4, VPS8, FLO1, PET112, ATG8, SSA3, AAR2, YBL073W, MOH1, RRT1, RIB1, YBL029W, ACH1, COQ1, RCR1, CPP1, GAL7, FIG1, TCM62, YBR053C, MRX18,
YBR062C, BAP2, ALG14, YBR071W, HSP26, ECM8, IML2, JEM1, MPM1, IKS1, ZAP1, PEP8, UBX6, RTT101, SDH9, SNX4, TAD2, KAR2, YJL032W, BET4, YPR204W, YEL076C, YAR010C, YJR028W, YJR026W,
YML045W, YML040W, GIP2, HXT12, YBL005W-A, YBR012W-A, YMR046C, YMR051C

Chip-on-chip (direct evidence; Auld 2006, PMID 16543154). Strain S288c. Condition: YPD medium (a cells). Genes bound (634):
PHO3, SND3, LYS2, TEF2, YBR134W, MAK5, AMN1, YSY6, TYR1, RPS6B, RPS9B, YBR190W, RPL21A, PGI1, PRP5, RIF1, COS2, HMLALPHA1, YCL065W, CHA1, RER1, YCR001W, PGK1, YCR013C, SRD1,
PMP1, YCR025C, BPH1, SNT1, ELO2, RRP43, MATALPHA2, MATALPHA1, IMG1, ACL1, SOL2, PAT1, HMRA2, HMRA1, SSB1, PRR2, RPL35A, UFD2, RPL41A, ARF2, RPL35B, RPP1B, RPS16B, RPL13A, RPP1A,
RPL31A, BRE1, RPS29B, PSA1, SLC1, YDR010C, RPL4B, RAD61, FYV1, RPS11A, MRH1, KRS1, TPI1, RPS13, YDR133C, CCW22, RPA14, CSN9, NVJ3, CDC1, CCT6, HTB1, HTA1, SIR4, HEM1,
RTN1, PRP42, BUD26, YDR278C, YDR340W, SVF1, MRP1, YPS7, CNL1, ESF1, MOR1, YRA1, RPP2B, ATO3, EFT2, SHE9, HPT1, ERD1, YDR417C, RPL12B, YDR426C, YDR445C, RPS17B, UTP6, RPS18A,
RPL27B, VPS52, YDR491C, IZH1, RPL37B, SPG3, YDR509W, SPS2, API2, RBA50, YDR543C, YRF1-1, RPL12A, GLY1, YEL045C, UTR5, HYP2, MTC7, SNU13, URA3, PMP2, GCN4, YEL008W, MIT1, YEA6,
SAH1, FCY2, RPL34A, VHR2, RNR1, TDA2, VTC1, ALD5, RPS24A, RPS8B, SPR6, RPL23B, DSE1, LCP5, RPS26B, GLC7, FTR1, PAB1, ISC10, YER181C, YFL063W, ACT1, RPL22B, STE2, BST1,
YFL019C, LOC1, NIC96, RPL2A, PHO4, YFR035C, YFR056C, IRC7, HXK2, ADE57, VRG4, CDC55, RPS26A, HUR1, INO80, RPL9A, RPL1B, RPS2, RPL28, YGL102C, YGK1, YGL088W, MMS2, MAD1, GUP1,
RPL7A, YGL072C, SDS23, OLE1, ERV14, RPL24A, RPL30, SCW11, LEU1, PMA1, BRP1, EFM5, MSB2, RPS25A, POP6, RPL26B, YGR035C, CAX4, ORM1, MUP1, RSC1, COX18, NOP7, YGR107W, CLB1,
CLB6, DAM1, RPS23A, UTP8, RPL24B, CYS4, CHO2, NSR1, YGR160W, YGR164W, QCR9, TDH3, YPP1, ADE3, YHB1, PFK1, ENO1, MES1, EFG1, SCW4, PXR1, UPA1, RPL8A, RPS20, YLF2,
YHL012W, RPL14B, ERG11, RPL27A, RPS27B, CIC1, YHR054C, RSC30, SSZ1, HXT1, YHR130C, RPL42B, DSE2, DCD1, YHR145C, SKG6, RTT107, LAM1, LIN1, PRP8, ENO2, CTR2, SVP26, EGD2, UTP9,
RIX1, RPS4B, CSS1, BNR1, RPL40A, FLX1, RPL16A, SIM1, QDR2, RPI1, BMT5, RPS24B, YIL060W, GPP1, RPL34B, MMF1, RPL2B, BAR1, YJL193W, RPS14B, RPL39, BUD19, RPL17B, ASG7, CIS3,
TIF2, RPS21B, PHO86, YJL007C, MRX12, SUI2, TDH2, TMA22, ILV3, ESS1, MOG1, YJR087W, SOD1, YJR115W, RPS5, ENT3, EFM3, RPS4A, HMS2, YJR157W, YKL225W, STE6, PTK1, LOT5, FAS1,
RPL17A, COY1, PIR1, RPS27A, RSM22, YKL153W, GPM1, OAC1, YKL097C, CWP2, YKL083W, TEF4, YKL063C, FBA1, TMA19, YKL030W, MRT4, LAC1, SFT1, RPL14A, ECM9, YKR012C, DAL80, DYN1, RHO4,
TRM2, UTP30, YKR075C, MTD1, BAS1, GEX2, LDB18, GPI13, ORC3, MEU1, TRX1, PDC1, RPS0B, SHM2, RPL22A, BUD28, SND2, PET309, MEF1, RPL10, YLR076C, SUL2, AHP1, CCW12, YLR111W,
YLR112W, CFT2, CLF1, PDC5, STM1, YLR156W, YLR159W, YLR161W, YLR162W, RPS31, CBF5, YLR184W, RPL37A, NOP56, YLR198C, FRE1, ADY4, YEF3, SSP120, YLR255C, HAP1, RPS28B, DBP9, YLR278C, YLR279W,
YLR280C, YLR287C, YLR294C, YLR296W, EXG1, YLR302C, RPL38, RPS25B, YLR334C, YLR339C, RPP0, FKS1, RPL26A, KAP95, ILV5, YLR366W, RPS22B, RPS29A, BDF1, YLR400W, DUS3, BLS1, VIP1, BER1, INA1,
YLR416C, RPS1A, RPL6B, HMG2, SST2, RIF2, PHO84, YML108W, CUE4, RPL6A, ORC1, RPS1B, IMD4, SPC2, SRC1, RPS18B, RPS17A, YPT7, PLB2, YMR007W, PLB1, ANY1, SEC59, BUD22, CSM3,
ERB1, FAR3, STV1, AAC1, YMR057C, FET3, ADH3, NPL6, UTP15, ASC1, ADE17, RPL15B, YMR122C, YMR135W-A, RPL13B, RPS16A, CVM1, DNF3, YMR193C-A, CIK1, ROT1, PFK2, HFA1, MRPL44, RRP5,
RPS10B, PEP5, TAF9, RPL20A, COA6, YMR245W, FAA4, TMA23, HAS1, YMR304C-A, PSE1, NIP1, YMR326C, YNL337W, EGT2, YNL303W, RPS19B, RPL18B, YNL285W, LTO1, NRD1, SSU72, SSB2, RPS3, MRPL22,
RPL42A, YNL146W, MFA2, AAH1, DCP2, DBP2, RPS7B, TOP2, NIS1, RPL16B, RPL9B, SUN4, YNL046W, GPI15, HHT2, HHF2, YNL017C, RLP7, DOM34, ACC1, TIM23, RCF2, YNR025C, NOG2, DSE4,
YNR077C, DCP1, RPL25, RPL18A, ZEO1, YOL106W, IZH4, ADH1, RPS15, RPP2A, YOL035C, RPB11, IZH2, YOR050C, RPL3, DIA2, RPS7A, EFT1, PDR5, RPS28A, GLN4, YOR169C, RPS30B, FYV12, PEX27,
SLK19, DED1, NOC2, RPB10, RPL33B, IRC13, DFR1, SSP2, VPH1, RPS10A, YOR309C, NOP58, RPL20B, YOR314W, SFG1, FAA1, HSH49, GNT1, GDS1, PRT1, RAD17, RPS12, CLN2, SSO1, RPL1A,
SRP72, RPL7B, CUP9, NOP53, RPL33A, RPL5, HHO1, SSE1, SYH1, NOG1, RPS6A, RPS9A, YPL080C, RPL21B, YPL062W, PDR12, LCL1, EGD1, PMA2, VTC3, SWI1, RET3, NCR1, RPA135, RPL43A,
YPR044C, YPR064W, TKL1, TEF1, YPR092W, RPL11A, RPS23B, MEP3, FLC2, YAL045C, CDC19, PRP45, PSK1, SSA1, EFB1, ADE1, YAR030C, YAR069C, YAR075W, YBL109W, SEA4, RPL32, RPL23A, RPS8A, YBL062W,
SAS3, URA7, RPL19B, LSM2, LDB7, PDR3, UTP20, HTA2, HTB2, HHF1, HHT1, IPP1, YBR012C, RPL4A, HMT1, CST26, QDR3, RPS11B, RFS1, AKL1, TIP1, TAT1, ECM33, RPL19A, TDH1,
YBL005W-B, YEL076C-A, YMR045C, MIP6, YBL101W-A, YBL101W-B, YBR012W-B, YHR214C-B, YMR050C

Chip-on-chip (direct evidence; Auld 2006, PMID 16543154). Strain S288c. Condition: YPD medium (alpha cells) + 1h 38ºC. Genes bound (74):
YCR006C, YDL062W, PRM7, DBP10, YDR042C, SSS1, YCF1, YDR230W, PEX10, RGA2, UTR2, MCM3, GEA2, NOP16, PMD1, YER137C, CHD1, BRR2, SUT1, BAT1, STH1, NRE1, BUD4, MAE1, DRE2,
MLP1, AQY2, RSC58, PAU23, RFU1, RAX2, REA1, MMR1, SMD2, CTS1, ADE13, AFG2, URA4, YML133C, SUR7, HOF1, ILV2, RGM1, UPA2, CAF40, BNI1, KAR1, PET8, RIB4, YVC1,
YOR170W, IES4, ISU2, HER1, WTM2, FSF1, YPK9, YOR302W, LDB19, MYO2, YOR366W, FIT2, DIM1, RRP12, YPR012W, FHL1, FUI1, MHP1, NUP192, YER160C, YIL082W-A, YJR027W, YML039W, YJR029W

lacZ - wt vs TF mutant (indirect evidence; Chellappa 2001, PMID 11557770). Strain S288c. Condition: mid-logarithmic growth phase in synthetic medium containing 400 uM cobalt + 3% glycerol. Genes negatively regulated (1):
OLE1

 (Martin 2007, PMID 16920014). Strain S288c. Genes regulated, sign not stated (1):
OLE1

lacZ - wt vs TF mutant (indirect evidence; Kahana 2010, PMID 20739709). Strain S288c. Genes positively regulated (1):
IME1

RT-PCR - wt vs TF mutant (indirect evidence; Fang 2017, PMID 27793829). Strain BY4741. Condition: YPD medium. Genes positively regulated (1):
OLE1

RT-PCR - wt vs TF mutant (indirect evidence; Fang 2017, PMID 27793829). Strain S288c. Condition: YPD. Genes positively regulated (1):
OLE1

RT-PCR - wt vs TF overexpression (indirect evidence; Degreif 2017, PMID 28323063). Strain BY4742. Condition: Stationary phase. Genes positively regulated (1):
FLO1

RT-PCR - wt vs TF mutant (indirect evidence; Romero 2018, PMID 29627385). Strain BY4741. Condition: SC medium supplemented with 100 microM BPS. Genes positively regulated (1):
OLE1

RT-PCR - wt vs TF mutant (indirect evidence; Romero 2018, PMID 29627385). Strain BY4741. Condition: Iron deficiency. Genes positively regulated (1):
OLE1

RT-PCR - wt vs. TF mutant (indirect evidence; Jordá 2020, PMID 32251724). Strain SPY823. Condition: Cells were cultivated at 30.C for 6 h to exponential phase in SC medium with 100 microM BPS. Genes positively regulated (5):
FIT1, FTR1, ARN2, FET3, FIT3

RT-PCR - wt vs. TF mutant (indirect evidence; Lu 2022, PMID 35476152). Strain 101530. Condition: Cells growing at 30.C for 16h. Genes positively regulated (6):
SWI5, OLE1, STF2, ERG1, DOG2, RFU1

RT-PCR - wt vs. TF mutant (indirect evidence; Lu 2022, PMID 35476152). Strain 101530. Condition: Cells growing at 37.C for 16h. Genes positively regulated (7):
SWI5, OLE1, STF2, ERG1, DOG2, RFU1, ACC1

Northern blot - wt vs TF mutant (indirect evidence; Zhang 1999, PMID 9927444). Strain S288c. Condition: Temperature shift. Genes positively regulated (1):
OLE1

Microarray analysis - WT vs TF Deletion (indirect evidence; Reimand 2010, PMID 20385592). Strain BY4741; S288C; R1158. Condition: Standard YPD conditions Dataset ewxtracted from The Longhorn Array Database (LAD). Transcription factor gene deletion. Genes positively regulated (60):
FES1, TPS1, OPY1, GPX2, YPT10, RTK1, KIN1, YDR209C, CPP2, AHA1, MDJ1, QCR6, ERJ5, BTN2, PUP2, ARG4, CRP1, RPN10, AYR1, PKP1, ASF1, RSM7, MRP8, CWP1, PHD1,
SPT23, RAM2, MET14, PAU18, REX3, YLR108C, DCS1, PLB2, HFD1, FAA4, PRE5, ZIM17, BXI1, PCL1, SIS1, RSM19, ATG19, OPI10, STI1, TMC1, CDC21, INP53, SPR1, RCN2, MBF1,
FAA1, YOR331C, SNX3, SCP1, HHO1, PDR12, PHO85, SWI1, GDB1, TIP1

Microarray analysis - WT vs TF Deletion (indirect evidence; Reimand 2010, PMID 20385592). Strain BY4741; S288C; R1158. Condition: Standard YPD conditions Dataset ewxtracted from The Longhorn Array Database (LAD). Transcription factor gene deletion. Genes negatively regulated (33):
YDR274C, TLD1, FCY21, YFR018C, ZRT1, YGL039W, YGR151C, MGA2, TDA4, DAN4, PTK1, APN1, DBP7, ECM38, HMG1, RCH1, ADE4, AQR1, URK1, FPK1, YNR066C, YNR071C, YNR077C, IZH4, SDD3,
YOR318C, RPA43, ATF1, NAN1, ECM23, RRP12, FUI1, LOH1

Systematic name: YKL020C
Product: Spt23p
